Type: protein
Organism: Homo sapiens

Curated causal relations that act on it:
- [this protein] ([this protein]) down-regulates the activity of [this protein] by binding.
  Evidence (PMID 25624455; Homo sapiens): The main regulatory mechanism of RPTP activity consists of the reversible transition from a homodimeric inactive form to a monomeric active form. [this protein] is constitutively expressed on monocyte plasma membrane as a homodimer with the WD involved in catalytic domain blockade.

Regulated entity: PTPRG
Identifier: P23470
Protein name: Receptor-type tyrosine-protein phosphatase gamma